elo-1 (Long chain fatty acid elongase 1, G5EEE5), Caenorhabditis elegans
============================================================

Lipid metabolism enzyme curated in SwissLipids (SLP:000000572). Curated reactions: 3.

1. (6Z,9Z,12Z)-octadecatrienoyl-CoA + H+ + malonyl-CoA => 3-oxo-(8Z,11Z,14Z)-eicosatrienoyl-CoA + CoA + CO2 (RHEA:35380)
2. (9Z)-hexadecenoyl-CoA + malonyl-CoA + H+ => CO2 + CoA + 3-oxo-(11Z)-octadecenoyl-CoA (RHEA:39676)
3. malonyl-CoA + H+ + (6Z,9Z,12Z,15Z)-octadecatetraenoyl-CoA => CO2 + 3-oxo-(8Z,11Z,14Z,17Z)-eicosatetraenoyl-CoA + CoA (RHEA:35392)